Reaction: anthranilate (MNXM188) + 2 H(+) (MNXM1) + O2 (MNXM735438) + NADPH (MNXM738702) = 2,3-dihydroxybenzoate (MNXM455) + NADP(+) (MNXM5) + NH4(+) (MNXM729302)
Mass and charge balanced.
Compounds:
- anthranilate (MNXM188; chebi:16567), C7H6NO2, charge -1, SMILES NC1=C(C(=O)[O-])C=CC=C1
- H(+) (MNXM1; mnx:PROTON), H, charge 1, SMILES [H+]
- O2 (MNXM735438; chebi:15379), O2, charge 0, SMILES O=O
- NADPH (MNXM738702; chebi:57783), C21H26N7O17P3, charge -4, SMILES NC(=O)C1=CN([C@@H]2O[C@H](COP(=O)([O-])OP(=O)([O-])OC[C@H]3O[C@@H](N4C=NC5=C4N=CN=C5N)[C@H](OP(=O)([O-])[O-])[C@@H]3O)[C@@H](O)[C@H]2O)C=CC1
- 2,3-dihydroxybenzoate (MNXM455; chebi:36654), C7H5O4, charge -1, SMILES O=C([O-])C1=C(O)C(O)=CC=C1
- NADP(+) (MNXM5; chebi:58349), C21H25N7O17P3, charge -3, SMILES NC(=O)C1=CC=C[N+]([C@@H]2O[C@H](COP(=O)([O-])OP(=O)([O-])OC[C@H]3O[C@@H](N4C=NC5=C4N=CN=C5N)[C@H](OP(=O)([O-])[O-])[C@@H]3O)[C@@H](O)[C@H]2O)=C1
- NH4(+) (MNXM729302; chebi:28938), H4N, charge 1, SMILES [H][N+]([H])([H])[H]

The same reaction in each source database:
- KEGG: Anthranilate + Oxygen + NADPH + H+ <=> 2,3-Dihydroxybenzoate + Ammonia + NADP+
- MetaCyc: 2 H+ + anthranilate + dioxygen + NADPH => ammonium + NADP+ + 2,3-dihydroxybenzoate
- Rhea: anthranilate + NADPH + O2 + 2 H(+) = 2,3-dihydroxybenzoate + NH4(+) + NADP(+)
- ModelSEED: NADPH + O2 + 2 H+ + Anthranilate = NADP + NH3 + 2,3-Dihydroxybenzoate
- ModelSEED: NADPH + O2 + 2 H+ + Anthranilate = NADP + 2,3-Dihydroxybenzoate + NH4+

Names: anthranilate,NADPH:oxygen oxidoreductase (3-hydroxylating, deaminating); Anthranilate,NADPH:oxygen oxidoreductase (3-hydroxylating, deaminating); Anthranilate,NADPH:oxygen oxidoreductase (3-hydroxylating,; R00980; anthranilate 2,3-dioxygenase (deaminating); anthranilate 2,3-hydroxylase (deaminating); anthranilate 3-monooxygenase (deaminating); anthranilate hydroxylase; anthranilate hydroxylase (deaminating); anthranilic hydroxylase
EC numbers: 1.14.13.35 (anthranilate 3-monooxygenase (deaminating))
Source identifiers: KEGG R00980, MetaCyc 1.14.13.35-RXN, Rhea 21236, ModelSEED rxn00722, ModelSEED rxn43227
MetaNetX MNXR106770
